Metals
Homo sapiens, Comparative Toxicogenomics Database, MeSH D008670

Metals results in increased expression of mRNA:
- IL1B (PMID 16786165)

Interactions in context:
- APEX1 gene SNP affects the susceptibility to Metals (PMID 24036326)
- ERCC1 gene SNP affects the susceptibility to Metals (PMID 24036326)
- ERCC4 gene SNP affects the susceptibility to Metals (PMID 24036326)
- GSTM1 gene polymorphism affects the susceptibility to Metals (PMID 14504370, 24036326)
- IL1B protein results in increased susceptibility to Metals (PMID 19844976)
- OGG1 gene SNP affects the susceptibility to Metals (PMID 24036326)

Effects on cell and tissue processes:
- [chlorite results in decreased cell redox homeostasis] which results in decreased reduction of Metals, in Erythrocytes (PMID 27478981)
- [Metals results in increased abundance of Cadmium] which affects host-mediated regulation of intestinal microbiota composition, in Feces (PMID 35037767)
- [Metals results in increased abundance of Lead] which affects host-mediated regulation of intestinal microbiota composition, in Feces (PMID 35037767)
- [Metals results in increased abundance of Manganese] which affects host-mediated regulation of intestinal microbiota composition, in Feces (PMID 35037767)
- [Metals results in increased abundance of Mercury] which affects host-mediated regulation of intestinal microbiota composition, in Feces (PMID 35037767)
- [Metals results in increased abundance of Selenium] which affects host-mediated regulation of intestinal microbiota composition, in Feces (PMID 35037767)
- [[Metals results in increased abundance of Manganese] which affects immunoglobulin production involved in immunoglobulin-mediated immune response] which results in decreased IgE immunoglobulin complex, circulating, in Serum (PMID 30643099)
- [[Metals results in increased abundance of Mercury] which results in increased immunoglobulin production involved in immunoglobulin-mediated immune response] which results in increased IgE immunoglobulin complex, circulating, in Serum (PMID 30643099)
- [[Metals results in increased abundance of Selenium] which results in increased immunoglobulin production involved in immunoglobulin-mediated immune response] which results in increased IgE immunoglobulin complex, circulating, in Serum (PMID 30643099)
- Metals results in increased inflammatory response, in Lung (PMID 22436577)
- Metals affects menopause, in Genitalia, Female (PMID 32832842)
- Metals results in increased neuroinflammatory response, in Frontal Lobe (PMID 22436577)
- Metals results in increased neuroinflammatory response, in Olfactory Bulb (PMID 22436577)
- [Metals results in increased abundance of Arsenic] which results in decreased platelet formation, in Blood Platelets (PMID 31991237)
- [Metals results in increased abundance of Cadmium] which results in decreased platelet formation, in Blood Platelets (PMID 31991237)
- [Metals results in increased abundance of Manganese] which results in decreased platelet formation, in Blood Platelets (PMID 31991237)
- [Industrial Waste results in increased abundance of Metals] which affects regulation of telomere maintenance via telomere lengthening, in Blood Cells, Telomere (PMID 32387852)
